hadB-Rv0635 (UPF0336 protein Rv0635, I6WYY7, P9WFK1), Mycobacterium tuberculosis H37Rv
============================================================

Lipid metabolism enzyme curated in SwissLipids (SLC:000000032). Curated reactions: 5.

1. (2E)-octenoyl-[ACP] + H2O => (3R)-hydroxyoctanoyl-[ACP] (RHEA:41846)
2. (2E)-dodecenoyl-CoA + H2O => (3R)-3-hydroxydodecanoyl-CoA (RHEA:44026)
3. (2E)-hexadecenoyl-CoA + H2O => (3R)-hydroxyhexadecanoyl-CoA (RHEA:39161)
4. (2E)-eicosenoyl-CoA + H2O => (3R)-hydroxyeicosanoyl-CoA (RHEA:39177)
5. (2E)-decenoyl-CoA + H2O => (3R)-3-hydroxydecanoyl-CoA (RHEA:45994)